Dibenzo[1,4]dioxin-2,3-dione
KEGG compound C03861
Also called: Diphenylenedioxide-2,3-quinone

## Properties
- Formula: C12H6O4
- Exact mass: 214.0266
- Mol weight: 214.17

## Reactions
- 4 Catechol + 3 Oxygen <=> 6 H2O + 2 Dibenzo[1,4]dioxin-2,3-dione (R00080, EC 1.1.3.14, 1.10.3.1)

## Cross-references
- PubChem: 6597
- ChEBI: 17036
- J-GLOBAL: J2.751.258E
